# T4 deoxyribonuclease II
EC 3.1.21.8
Class: Hydrolases > Acting on ester bonds > Endodeoxyribonucleases producing 5'-phosphomonoesters
Also called: T4 endonuclease II; EndoII (ambiguous); denA (gene name)

Reaction
* Endonucleolytic nicking and cleavage of cytosine-containing double-stranded DNA.

Comment
* Requires Mg2+. This phage T4 enzyme is involved in degradation of host DNA. The enzyme primarily catalyses nicking of the bottom strand of double stranded DNA between the first and second base pair to the right of a top-strand CCGC motif. Double-stranded breaks are produced 5- to 10-fold less frequently [3]. It does not cleave the T4 native DNA, which contains 5-hydroxymethylcytosine instead of cytosine.

Orthologs
* Straboviridae deoxyribonuclease II (denA, K20841)

History
* EC 3.1.21.8 created 2014

References
* Carlson K et al. DNA determinants of restriction. Bacteriophage T4 endonuclease II-dependent cleavage of plasmid DNA in vivo. J Biol Chem 268:8908-18 (1993) PMID:8386173
* Carlson K and Kosturko LD. Endonuclease II of coliphage T4: a recombinase disguised as a restriction endonuclease? Mol Microbiol 27:671-6 (1998) PMID:9515694
* Carlson K et al. Sequence-specific cleavage by bacteriophage T4 endonuclease II in vitro. Mol Microbiol 31:1395-405 (1999) PMID:10200960
* Andersson CE et al. Structure of bacteriophage T4 endonuclease II mutant E118A, a tetrameric GIY-YIG enzyme. J Mol Biol 397:1003-16 (2010) PMID:20156453
